Organism: Homo sapiens
Source: PhosphoSitePlus disease-associated sites

Proteins with increased modification (1):
- ATXN1 (ataxin 1): S775-p increased; PMID 15757972, 12741986

Disease: spinocerebellar ataxia type 1
